ModelSEED biochemistry: EC 7.1.2

1 reactions.

rxn10443 | H+-exporting ATPase | H2O [inside] + ATP [inside] + H+ [inside] <=> ADP [inside] + Phosphate [inside] + 2 H+ [outside] | EC 7.1.2.1; dG'0 -6.2 +/- 0.0 kcal/mol (openTECR); MetaCyc 3.6.3.6-RXN; BiGG ATPS1; Rhea 20852, 20853, 20854, 20855